Reaction: CTP + N-Methylethanolamine phosphate <-> Diphosphate + CDP-N-methylethanolamine (SABIO-RK)
KEGG Reaction: R03375